Text mining of the figure suggests these Homo sapiens genes: PLCG2, PRKCD, MAP2K2, MAPK1, EGF, PRKCA, PLCG1, PRKCZ, BRAF, PRKCE, EGFR, PRKCB, PRKCQ, ARAF, RAF1, PRKCG, PRKCI, TNFRSF11A, MAP2K1, PRKCH, PRKD3, MAPK3

Caption: Final summarized parameter ranking according to with respect to (a) tumor volume and (b) tumor expansion rate. The ranking results (table) are shown on the left of each panel, while the right (pathway figure) identifies the potential of each component for serving as a therapeutic target. A molecule with a higher ranking is associated with a deeper background color.
Paper: Development of a Sampling-Based Global Sensitivity Analysis Workflow for Multiscale Computational Cancer Models. Zhihui Wang, et al. IET Syst Biol. ;8(5):191-197. PMC4180114, Figure 5
Pathway figure: Final summarized parameter ranking according to  with respect to (a) tumor volume and (b) tumor expansion rate
